Pathway figure: Physiological anticoagulant characteristics of blood vessels on endothelial cells
Paper: Contributing role of extracellular vesicles on vascular endothelium haemostatic balance in cancer. Céline Bouvy, et al. J Extracell Vesicles. 2014;3:10.3402/jev.v3.24400. PMC4095764, F1
Automatic matches of the figure's words to Homo sapiens gene names (unchecked): TF, PC, APC, TFPI

Caption: Physiological anticoagulant characteristics of blood vessels on endothelial cells. (a) Heparin-like proteoglycans located on endothelial cells’ surface enhance the inhibition capacity of anti-thrombin (AT). (b) Tissue factor pathway inhibitor (TFPI) inhibits tissue factor (TF) ability to initiate blood coagulation. TFPI actually binds to factor VIIa when this one interacts with TF. This inhibition is strengthened by the binding of factor Xa also neutralized by TFPI. (c) The protein C anticoagulant pathway takes place on endothelial cells surface. In this cascade, thrombin (T) procoagulant activity is inhibited by thrombomodulin (TM) enabling the activation of the protein C (PC) by thrombin via the endothelial cell protein C receptor (EPCR). The activated protein C (APC) detaches from the EPCR and interacts with the protein S (PS) to inactivate factor Va and VIIIa of the coagulation cascade.
